Kinetic measurements of one enzymatic reaction
Arabidopsis thaliana: With NAD(+) or NADP(+) as acceptor (EC 1.1.1).
  forward direction; rate law Michaelis-Menten; recombinant; pH 7; concentration(NADPH) 0.0001 M, Km(Crotonaldehyde) 0.00163 M, kcat 18 s^-1, kcat/Km(Crotonaldehyde) 1.1e+04 M^-1 s^-1
Cavia porcellus: carbonyl reductase (NADPH) (EC 1.1.1.184). Source: Purification and characterization of a novel pyrazole-sensitive carbonyl reductase in guinea pig lung (PMID 6753749).
  forward direction; tissue lung; rate law Michaelis-Menten; pH 6, 25 °C; concentration(NADPH) 8e-05 M, Vmax 0.0001109 katal g^-1, Km(Crotonaldehyde) 0.00012 M
Mycobacterium bovis: alcohol dehydrogenase (NADP+) (EC 1.1.1.2), adhC (P0A4X1). Source: Overexpression, purification and characterization of Mycobacterium bovis BCG alcohol dehydrogenase (PMID 10336611).
  forward direction; rate law Michaelis-Menten; recombinant; pH 7.3, 22 °C; Km(Crotonaldehyde) 0.0013 ± 0.00025 M, concentration(NADPH) 0.00025 M, kcat/Km(Crotonaldehyde) 2500 M^-1 s^-1, kcat 3 ± 0.2 s^-1

Reaction: NADPH + Crotonaldehyde <-> NADP+ + 2-Buten-1-ol (SABIO-RK)